Defective ALG3 causes CDG-1d

Organism: Homo sapiens
Source: Reactome R-HSA-4720475

Part of: Diseases associated with N-glycosylation of proteins

Dol-P-Man:Man(5)GlcNAc(2)-PP-Dol alpha-1,3-mannosyltransferase (ALG3) adds the sixth mannose (although the first to be derived from dolichyl-phosphate-mannose, DOLPman) to the lipid-linked oligosaccharide (LLO) intermediate GlcNAc(2) Man(5) (PPDol)1 (Korner et al. 1999). Defects in ALG3 are associated with congenital disorder of glycosylation 1d (ALG3-CDG, CDG1d; MIM:601110), a multisystem disorder caused by a defect in glycoprotein biosynthesis and characterised by under-glycosylated serum glycoproteins. CDG type 1 diseases result in a wide variety of clinical features, such as defects in the nervous system development, psychomotor retardation, dysmorphic features, hypotonia, coagulation disorders, and immunodeficiency (Sun et al. 2005).
Evidence (PubMed): 15840742, 10581255

Steps:

1. Defective ALG3 does not add mannose to the N-glycan precursor
Dol-P-Man:Man(5)GlcNAc(2)-PP-Dol alpha-1,3-mannosyltransferase (ALG3) adds the sixth mannose (although the first to be derived from dolichyl-phosphate-mannose, DOLPman) to the lipid-linked oligosaccharide intermediate GlcNAc(2) Man(5) (PPDol)1 (Korner et al. 1999). Defects in ALG3 are associated with congenital disorder of glycosylation 1d (ALG3-CDG, CDG1d; MIM:601110), a multisystem disorder caused by a defect in glycoprotein biosynthesis and characterised by under-glycosylated serum glycoproteins. CDG type 1 diseases result in a wide variety of clinical features, such as defects in the nervous system development, psychomotor retardation, dysmorphic features, hypotonia, coagulation disorders, and immunodeficiency. (Sun et al. 2005). Point mutations that cause ALG3-CDG are G118D, R171Q, W71R and M157K (Korner et al. 1999, Sun et al. 2005, Kranz et al. 2007).
Failed reaction: it does not take place, and no products form. Normal inputs: DOLP-Man + glycan G00006
Takes place in: lumenal side of endoplasmic reticulum membrane
Defective catalyst: ALG3 mutants [endoplasmic reticulum membrane], lacking its normal alpha-1,3-mannosyltransferase activity (EC 2.4.1)
Where:
  DOLP-Man = dolichyl beta-D-mannosyl phosphate(1-)
  glycan G00006 = (alpha-D-mannosyl)4-beta-D-mannosyldiacetylchitobiosyldiphosphodolichol
  ALG3 mutants = any of ALG3 G118D, ALG3 M157K, ALG3 R171Q, ALG3 W71R
Evidence (PubMed): 15840742, 17551933, 10581255

Genes (1): ALG3